Malondialdehyde (part 5 of 14)
Rattus norvegicus, Comparative Toxicogenomics Database, MeSH D008315

- [Chlorpyrifos affects lipid catabolic process] which results in increased abundance of Malondialdehyde, in Kidney (PMID 33908150)
- [Chlorpyrifos affects lipid catabolic process] which results in increased abundance of Malondialdehyde, in Hypothalamus (PMID 34678318)
- [Chlorpyrifos affects lipid catabolic process] which results in increased abundance of Malondialdehyde, in Epididymis (PMID 34678318)
- [Chlorpyrifos affects lipid catabolic process] which results in increased abundance of Malondialdehyde, in Serum (PMID 34425170)
- [chlorpyrifos-methyl affects lipid catabolic process] which results in increased abundance of Malondialdehyde, in Serum (PMID 34425170)
- Chlorpyrifos promotes the reaction [[cypermethrin affects lipid catabolic process] which results in increased abundance of Malondialdehyde], in Brain (PMID 32006337)
- Chlorpyrifos promotes the reaction [[iprodione affects lipid catabolic process] which results in increased abundance of Malondialdehyde], in Testis (PMID 33586219)
- Cholecalciferol inhibits the reaction [[Gentamicins affects lipid catabolic process] which results in increased abundance of Malondialdehyde], in Kidney Tubules (PMID 30458643)
- Cholecalciferol inhibits the reaction [[Gentamicins affects lipid catabolic process] which results in increased abundance of Malondialdehyde], in Kidney Glomerulus (PMID 30458643)
- chrysin inhibits the reaction [[alpha-naphthyl thiourea results in increased lipid catabolic process] which results in increased abundance of Malondialdehyde], in Lung (PMID 30974023)
- chrysin inhibits the reaction [[alpha-naphthyl thiourea results in increased lipid catabolic process] which results in increased abundance of Malondialdehyde], in Heart Ventricles (PMID 30974023)
- [Cisplatin affects lipid catabolic process] which results in increased abundance of Malondialdehyde, in Ovary (PMID 33587916)
- [Cisplatin affects lipid catabolic process] which results in increased abundance of Malondialdehyde, in Uterus (PMID 33587916)
- [Cisplatin affects lipid catabolic process] which results in increased abundance of Malondialdehyde, in Testis (PMID 33757793, 34047436)
- [Cisplatin affects lipid catabolic process] which results in increased abundance of Malondialdehyde, in Kidney (PMID 29216766, 33522649)
- [Cisplatin affects lipid catabolic process] which results in increased abundance of Malondialdehyde, in Liver, Mitochondria (PMID 33393703)
- Clofibrate inhibits the reaction [[Sodium Fluoride affects lipid catabolic process] which results in increased abundance of Malondialdehyde], in Brain (PMID 31710167)
- [cobaltous chloride affects lipid catabolic process] which results in increased abundance of Malondialdehyde, in Heart (PMID 30596275)
- [cobaltous chloride affects lipid catabolic process] which results in increased abundance of Malondialdehyde, in Kidney (PMID 30596275)
- [cobaltous chloride results in increased lipid catabolic process] which results in increased abundance of Malondialdehyde, in Brain (PMID 31362009)
- coenzyme Q10 inhibits the reaction [[Aluminum Chloride affects lipid catabolic process] which results in increased abundance of Malondialdehyde], in Brain (PMID 32383521)
- [Corticosterone affects lipid catabolic process] which results in increased abundance of Malondialdehyde, in Urinary Bladder, Urothelium (PMID 32733244)
- crocin inhibits the reaction [[Arsenic Trioxide affects lipid catabolic process] which results in increased abundance of Malondialdehyde], in Myocardium (PMID 32920515)
- Curcumin analog inhibits the reaction [[Monocrotaline results in increased lipid catabolic process] which results in increased abundance of Malondialdehyde], in Heart Ventricles (PMID 31407471)
- Curcumin inhibits the reaction [[Acetaminophen affects lipid catabolic process] which results in increased abundance of Malondialdehyde], in Serum (PMID 33350580)
- Curcumin inhibits the reaction [[[boldenone undecylenate results in increased abundance of boldenone] which affects lipid catabolic process] which results in increased abundance of Malondialdehyde], in Prefrontal Cortex (PMID 34719837)
- Curcumin inhibits the reaction [[decamethrin results in increased lipid catabolic process] which results in increased abundance of Malondialdehyde], in Kidney (PMID 31454128)
- Curcumin inhibits the reaction [[Doxorubicin affects lipid catabolic process] which results in increased abundance of Malondialdehyde], in Heart (PMID 34047412)
- Curcumin inhibits the reaction [[sodium arsenite affects lipid catabolic process] which results in increased abundance of Malondialdehyde], in Uterus (PMID 31199764)
- [Cyclophosphamide affects lipid catabolic process] which results in increased abundance of Malondialdehyde, in Liver (PMID 33992719, 34748891)
- [Cyclophosphamide affects lipid catabolic process] which results in increased abundance of Malondialdehyde, in Urinary Bladder, Urothelium (PMID 32615180)
- [Cyclophosphamide affects lipid catabolic process] which results in increased abundance of Malondialdehyde, in Kidney (PMID 34748891)
- [Cyclophosphamide affects lipid catabolic process] which results in increased abundance of Malondialdehyde, in Heart (PMID 35762198)
- [Cyclosporine affects lipid catabolic process] which results in increased abundance of Malondialdehyde, in Liver (PMID 33710703)
- [cypermethrin affects lipid catabolic process] which results in increased abundance of Malondialdehyde, in Brain (PMID 32006337)
- [[cypermethrin co-treated with decamethrin co-treated with fenvalerate co-treated with cyhalothrin co-treated with Allethrins] affects lipid catabolic process] which results in increased abundance of Malondialdehyde, in Epididymis (PMID 33396045)
- [[cypermethrin co-treated with decamethrin co-treated with fenvalerate co-treated with cyhalothrin co-treated with Allethrins] affects lipid catabolic process] which results in increased abundance of Malondialdehyde, in Prostate (PMID 33396045, 35678313)
- [[cypermethrin co-treated with decamethrin co-treated with fenvalerate co-treated with cyhalothrin co-treated with Allethrins] affects lipid catabolic process] which results in increased abundance of Malondialdehyde, in Testis (PMID 35678313)
- [[cypermethrin co-treated with decamethrin co-treated with fenvalerate co-treated with cyhalothrin co-treated with Allethrins] affects lipid catabolic process] which results in increased abundance of Malondialdehyde, in Liver (PMID 35678313)
- [[cypermethrin co-treated with decamethrin co-treated with fenvalerate co-treated with cyhalothrin co-treated with Allethrins] affects lipid catabolic process] which results in increased abundance of Malondialdehyde, in Lung (PMID 35678313)
- [[cypermethrin co-treated with decamethrin co-treated with fenvalerate co-treated with cyhalothrin co-treated with Allethrins] affects lipid catabolic process] which results in increased abundance of Malondialdehyde, in Kidney (PMID 35678313)
- cypermethrin promotes the reaction [[Chlorpyrifos affects lipid catabolic process] which results in increased abundance of Malondialdehyde], in Brain (PMID 32006337)
- dapagliflozin inhibits the reaction [[[Fructose co-treated with Dietary Fats] affects lipid catabolic process] which results in increased abundance of Malondialdehyde], in Kidney (PMID 32259528)
- dapagliflozin inhibits the reaction [[Trinitrobenzenesulfonic Acid affects lipid catabolic process] which results in increased abundance of Malondialdehyde], in Colon (PMID 33412153)
- daphnetin inhibits the reaction [[Benzene affects lipid catabolic process] which results in increased abundance of Malondialdehyde], in Plasma (PMID 33749080)
- [decamethrin results in increased lipid catabolic process] which results in increased abundance of Malondialdehyde, in Kidney (PMID 31454128)
- [deoxynivalenol affects lipid catabolic process] which results in increased abundance of Malondialdehyde, in Pituitary Gland, Cell Line, Tumor (PMID 34673182)
- [Dibutyl Phthalate affects lipid catabolic process] which results in increased abundance of Malondialdehyde, in Fetus, Testis (PMID 32525071)
- [Dibutyl Phthalate affects lipid catabolic process] which results in increased abundance of Malondialdehyde, in Liver (PMID 33508418)
- [Dibutyl Phthalate affects lipid catabolic process] which results in increased abundance of Malondialdehyde, in Pancreas (PMID 34097988)
- [[Dibutyl Phthalate co-treated with bisphenol A co-treated with Diethylhexyl Phthalate] affects lipid catabolic process] which results in increased abundance of Malondialdehyde, in Pancreas (PMID 34097988)
- [Dietary Fats affects lipid catabolic process] which results in increased abundance of Malondialdehyde, in Kidney (PMID 31981641)
- [Dietary Fats affects lipid catabolic process] which results in increased abundance of Malondialdehyde, in Liver (PMID 29249184, 32048413)
- [[Dietary Fats co-treated with Dibutyl Phthalate] affects lipid catabolic process] which results in increased abundance of Malondialdehyde, in Liver (PMID 33508418)
- [[Dietary Fats co-treated with Streptozocin] affects lipid catabolic process] which results in increased abundance of Malondialdehyde, in Ganglia, Spinal (PMID 35702883)
- [[Dietary Fats co-treated with Streptozocin] results in increased lipid catabolic process] which results in increased abundance of Malondialdehyde, in Kidney (PMID 31726037)
- [Diethylnitrosamine affects lipid catabolic process] which results in increased abundance of Malondialdehyde, in Liver (PMID 35437842)
- [Dimethylnitrosamine affects lipid catabolic process] which results in increased abundance of Malondialdehyde, in Liver (PMID 34472159)
- [Dimethylnitrosamine affects lipid catabolic process] which results in increased abundance of Malondialdehyde, in Kidney (PMID 34472159)
- Diosmin inhibits the reaction [[Acetic Acid affects lipid catabolic process] which results in increased abundance of Malondialdehyde], in Colon (PMID 29187079)
- diphenyldiselenide inhibits the reaction [[Streptozocin affects lipid catabolic process] which results in increased abundance of Malondialdehyde], in Kidney (PMID 33639173)
- diphenyldiselenide inhibits the reaction [[Streptozocin affects lipid catabolic process] which results in increased abundance of Malondialdehyde], in Serum (PMID 33639173)
- [Doxorubicin affects lipid catabolic process] which results in increased abundance of Malondialdehyde, in Heart, Myoblasts, Cell Line (PMID 32525084)
- [Doxorubicin affects lipid catabolic process] which results in increased abundance of Malondialdehyde, in Heart (PMID 33484087, 33704910, 34047412)
- [Doxorubicin affects lipid catabolic process] which results in increased abundance of Malondialdehyde, in Hippocampus (PMID 34656704)
- [Doxorubicin affects lipid catabolic process] which results in increased abundance of Malondialdehyde, in Serum (PMID 35093381)
- [Doxorubicin results in increased lipid catabolic process] which results in increased abundance of Malondialdehyde, in Heart (PMID 31830546)
- [Doxorubicin results in increased lipid catabolic process] which results in increased abundance of Malondialdehyde, in Kidney (PMID 31830546)
- Dronabinol inhibits the reaction [[Streptozocin affects lipid catabolic process] which results in increased abundance of Malondialdehyde], in Serum (PMID 29181404)
- Edaravone inhibits the reaction [[Valproic Acid affects lipid catabolic process] which results in increased abundance of Malondialdehyde], in Lung (PMID 34309930)
- embelin inhibits the reaction [[Paraquat affects lipid catabolic process] which results in increased abundance of Malondialdehyde], in Lung (PMID 32020686)
- [epigallocatechin gallate co-treated with coenzyme Q10] inhibits the reaction [[Cisplatin affects lipid catabolic process] which results in increased abundance of Malondialdehyde], in Liver, Mitochondria (PMID 33393703)
- epigallocatechin gallate inhibits the reaction [[Gentamicins results in increased lipid catabolic process] which results in increased abundance of Malondialdehyde], in Kidney (PMID 30368989)
- [Epinephrine affects lipid catabolic process] which results in increased abundance of Malondialdehyde, in Serum (PMID 29233027)
- erdosteine inhibits the reaction [[Isoproterenol affects lipid catabolic process] which results in increased abundance of Malondialdehyde], in Heart (PMID 33210414)
- Ergothioneine inhibits the reaction [[[Iron-Dextran Complex results in increased abundance of Iron] which affects lipid catabolic process] which results in increased abundance of Malondialdehyde], in Liver (PMID 33580994)
- Estradiol inhibits the reaction [[Paraquat affects lipid catabolic process] which results in increased abundance of Malondialdehyde], in Hippocampus, Neurons, Cells, Cultured (PMID 32738378)
- Estradiol inhibits the reaction [[Paraquat results in increased lipid catabolic process] which results in increased abundance of Malondialdehyde], in Hippocampus, Neurons, Cells, Cultured (PMID 31715309)
- [Ethanol affects lipid catabolic process] which results in increased abundance of Malondialdehyde, in Hippocampus (PMID 32360496)
- [Ethanol affects lipid catabolic process] which results in increased abundance of Malondialdehyde, in Stomach (PMID 33301711)
- [Ethanol affects lipid catabolic process] which results in increased abundance of Malondialdehyde, in Liver (PMID 32894639)
- [Ethanol results in increased lipid catabolic process] which results in increased abundance of Malondialdehyde, in Liver (PMID 35156864)
- [Ethylene Chlorohydrin results in increased lipid catabolic process] which results in increased abundance of Malondialdehyde, in Cerebral Cortex, Astrocytes, Cells, Cultured (PMID 31585129)
- [Etoposide affects lipid catabolic process] which results in increased abundance of Malondialdehyde, in Kidney (PMID 29069929)
- [Etoposide affects lipid catabolic process] which results in increased abundance of Malondialdehyde, in Liver (PMID 29069929)
- Eugenol inhibits the reaction [[Chlorpyrifos affects lipid catabolic process] which results in increased abundance of Malondialdehyde], in Liver (PMID 32096903)
- fasudil inhibits the reaction [[Paraquat affects lipid catabolic process] which results in increased abundance of Malondialdehyde], in Lung (PMID 30088170)
- Fatty Acids, Omega-3 inhibits the reaction [[[[nickel chloride results in increased abundance of Nickel] co-treated with [Cadmium Chloride results in increased abundance of Cadmium]] affects lipid catabolic process] which results in increased abundance of Malondialdehyde], in Liver (PMID 31639282)
- Fatty Acids, Omega-3 inhibits the reaction [[[[nickel chloride results in increased abundance of Nickel] co-treated with [Cadmium Chloride results in increased abundance of Cadmium]] affects lipid catabolic process] which results in increased abundance of Malondialdehyde], in Kidney (PMID 31639282)
- [Fenitrothion affects lipid catabolic process] which results in increased abundance of Malondialdehyde, in Fetus, Brain (PMID 32034696)
- [Fenitrothion affects lipid catabolic process] which results in increased abundance of Malondialdehyde, in Fetus, Kidney (PMID 33393722)
- Fenitrothion promotes the reaction [[[Vehicle Emissions results in increased abundance of Particulate Matter] which affects lipid catabolic process] which results in increased abundance of Malondialdehyde], in Fetus, Kidney (PMID 33393722)
- [[Fenofibrate co-treated with Sodium Glutamate] results in increased lipid catabolic process] which results in increased abundance of Malondialdehyde, in Plasma (PMID 21999347)
- [[Fenofibrate co-treated with Sodium Glutamate] results in increased lipid catabolic process] which results in increased abundance of Malondialdehyde, in Pancreas, Mitochondria (PMID 21999347)
- [fenpyroximate affects lipid catabolic process] which results in increased abundance of Malondialdehyde, in Brain (PMID 35580743)
- [fenvalerate affects lipid catabolic process] which results in increased abundance of Malondialdehyde, in Liver (PMID 30307764)
- ferrostatin-1 inhibits the reaction [[Arsenic Trioxide affects lipid catabolic process] which results in increased abundance of Malondialdehyde], in Myocytes, Cardiac, Cell Line (PMID 35195477)
- [fipronil affects lipid catabolic process] which results in increased abundance of Malondialdehyde, in Liver (PMID 32651782)
- [fipronil affects lipid catabolic process] which results in increased abundance of Malondialdehyde, in Kidney (PMID 32651782)
- Flavonoids inhibits the reaction [[Streptozocin affects lipid catabolic process] which results in increased abundance of Malondialdehyde], in Testis (PMID 31696645)
- Fluoxetine inhibits the reaction [[Reserpine affects lipid catabolic process] which results in increased abundance of Malondialdehyde], in Cerebral Cortex (PMID 33279466)
- Fluoxetine inhibits the reaction [[Reserpine affects lipid catabolic process] which results in increased abundance of Malondialdehyde], in Hippocampus (PMID 33279466)
- [Folic Acid co-treated with Melatonin] inhibits the reaction [[Carbon Tetrachloride affects lipid catabolic process] which results in increased abundance of Malondialdehyde], in Liver (PMID 23374533)
- Folic Acid inhibits the reaction [[Homocysteine affects lipid catabolic process] which results in increased abundance of Malondialdehyde], in Cerebellum (PMID 31721048)
- [[Fructose co-treated with Dietary Fats] affects lipid catabolic process] which results in increased abundance of Malondialdehyde, in Kidney (PMID 32259528)
- [furan affects lipid catabolic process] which results in increased abundance of Malondialdehyde, in Testis (PMID 32758512)
- [furan affects lipid catabolic process] which results in increased abundance of Malondialdehyde, in Hypothalamus (PMID 32758512)
- [furan affects lipid catabolic process] which results in increased abundance of Malondialdehyde, in Epididymis (PMID 32758512)
- [Galactose affects lipid catabolic process] which results in increased abundance of Malondialdehyde, in Brain (PMID 34906534)
- [Galactose affects lipid catabolic process] which results in increased abundance of Malondialdehyde, in Hippocampus (PMID 34673010)
- [Galactose affects lipid catabolic process] which results in increased abundance of Malondialdehyde, in Testis (PMID 35259467)
- galangin inhibits the reaction [[[Cadmium Chloride results in increased abundance of Cadmium] which results in increased lipid catabolic process] which results in increased abundance of Malondialdehyde], in Kidney (PMID 35384154)
- Gallic Acid inhibits the reaction [[1,2-Dimethylhydrazine affects lipid catabolic process] which results in increased abundance of Malondialdehyde], in Colon (PMID 31925992)
- Gallic Acid inhibits the reaction [[cobaltous chloride results in increased lipid catabolic process] which results in increased abundance of Malondialdehyde], in Brain (PMID 31362009)
- Gallic Acid inhibits the reaction [[Zearalenone affects lipid catabolic process] which results in increased abundance of Malondialdehyde], in Testis (PMID 34723416)
- Gallic Acid inhibits the reaction [[Zearalenone affects lipid catabolic process] which results in increased abundance of Malondialdehyde], in Epididymis (PMID 34723416)
- Gallic Acid inhibits the reaction [[Zearalenone affects lipid catabolic process] which results in increased abundance of Malondialdehyde], in Hypothalamus (PMID 34723416)
- gastrodin inhibits the reaction [[3,3'-iminodipropionitrile results in increased lipid catabolic process] which results in increased abundance of Malondialdehyde], in Corpus Striatum (PMID 31468582)
- gastrodin inhibits the reaction [[3,3'-iminodipropionitrile results in increased lipid catabolic process] which results in increased abundance of Malondialdehyde], in Serum (PMID 31468582)
- [Gentamicins affects lipid catabolic process] which results in increased abundance of Malondialdehyde, in Kidney Tubules (PMID 30458643)
- [Gentamicins affects lipid catabolic process] which results in increased abundance of Malondialdehyde, in Kidney Glomerulus (PMID 30458643)
- [Gentamicins affects lipid catabolic process] which results in increased abundance of Malondialdehyde, in Kidney (PMID 28116922)
- [Gentamicins results in increased lipid catabolic process] which results in increased abundance of Malondialdehyde, in Kidney (PMID 30368989, 31628940)
- Gliclazide inhibits the reaction [[Acetic Acid affects lipid catabolic process] which results in increased abundance of Malondialdehyde], in Colon (PMID 32045587)
- Glyburide inhibits the reaction [[2,5-hexanedione affects lipid catabolic process] which results in increased abundance of Malondialdehyde], in Spinal Cord (PMID 32522579)
- Glyburide inhibits the reaction [[2,5-hexanedione affects lipid catabolic process] which results in increased abundance of Malondialdehyde], in Sciatic Nerve (PMID 32860822)
- Glycyrrhizic Acid inhibits the reaction [[Doxorubicin affects lipid catabolic process] which results in increased abundance of Malondialdehyde], in Heart, Myoblasts, Cell Line (PMID 32525084)
- [Glyoxal affects lipid catabolic process] which results in increased abundance of Malondialdehyde, in Liver, Mitochondria (PMID 28639457)
- [Glyphosate affects lipid catabolic process] which results in increased abundance of Malondialdehyde, in Intestine, Small, Ileum (PMID 32045792)
- Hesperidin inhibits the reaction [[Chlorpyrifos affects lipid catabolic process] which results in increased abundance of Malondialdehyde], in Liver (PMID 33908150)
- Hesperidin inhibits the reaction [[Chlorpyrifos affects lipid catabolic process] which results in increased abundance of Malondialdehyde], in Kidney (PMID 33908150)
- Hesperidin inhibits the reaction [[sodium arsenite affects lipid catabolic process] which results in increased abundance of Malondialdehyde], in Liver (PMID 30066062)
- Hesperidin inhibits the reaction [[sodium arsenite affects lipid catabolic process] which results in increased abundance of Malondialdehyde], in Kidney (PMID 30066062)
- Hesperidin inhibits the reaction [[Sodium Fluoride affects lipid catabolic process] which results in increased abundance of Malondialdehyde], in Brain (PMID 35413380)
- Hesperidin inhibits the reaction [[[Sodium Fluoride results in increased abundance of Fluorides] which affects lipid catabolic process] which results in increased abundance of Malondialdehyde], in Brain (PMID 32627286)
- [Homocysteine affects lipid catabolic process] which results in increased abundance of Malondialdehyde, in Cerebellum (PMID 31721048)
- [Hydrogen Peroxide affects lipid catabolic process] which results in increased abundance of Malondialdehyde, in PC12 Cells (PMID 30104959)
- [Ifosfamide affects lipid catabolic process] which results in increased abundance of Malondialdehyde, in Brain (PMID 31722249)
- [IL1RN protein co-treated with astressin] promotes the reaction [[AGT protein affects lipid catabolic process] which results in increased abundance of Malondialdehyde], in Paraventricular Hypothalamic Nucleus (PMID 33872574)
- IL1RN protein promotes the reaction [[AGT protein affects lipid catabolic process] which results in increased abundance of Malondialdehyde], in Paraventricular Hypothalamic Nucleus (PMID 33872574)
- Imatinib Mesylate inhibits the reaction [[Streptozocin affects lipid catabolic process] which results in increased abundance of Malondialdehyde], in Pancreas (PMID 32710900)
- [imiprothrin affects lipid catabolic process] which results in increased abundance of Malondialdehyde, in Plasma (PMID 33638779)
- [Indomethacin affects lipid catabolic process] which results in increased abundance of Malondialdehyde, in Pancreas, Cell Line, Tumor (PMID 32128977)
- [Indomethacin affects lipid catabolic process] which results in increased abundance of Malondialdehyde, in Gastric Mucosa (PMID 30580614)
- [iprodione affects lipid catabolic process] which results in increased abundance of Malondialdehyde, in Testis (PMID 33586219)
- iprodione promotes the reaction [[Chlorpyrifos affects lipid catabolic process] which results in increased abundance of Malondialdehyde], in Testis (PMID 33586219)
- [[Iron-Dextran Complex results in increased abundance of Iron] which affects lipid catabolic process] which results in increased abundance of Malondialdehyde, in Liver (PMID 32828744, 33580994)
- [Isoflurane affects lipid catabolic process] which results in increased abundance of Malondialdehyde, in Hippocampus (PMID 28084090)
- [Isoniazid affects lipid catabolic process] which results in increased abundance of Malondialdehyde, in Cerebral Cortex (PMID 33121995)
- [Isoproterenol affects lipid catabolic process] which results in increased abundance of Malondialdehyde, in Serum (PMID 32924446)
- [Isoproterenol affects lipid catabolic process] which results in increased abundance of Malondialdehyde, in Myocardium (PMID 32924446)
- [Isoproterenol affects lipid catabolic process] which results in increased abundance of Malondialdehyde, in Heart (PMID 33210414, 35130744)
- kaempferol inhibits the reaction [[Chlorpyrifos affects lipid catabolic process] which results in increased abundance of Malondialdehyde], in Brain (PMID 30497708)
- KEAP1 protein affects the reaction [[amitraz results in increased lipid catabolic process] which results in increased abundance of Malondialdehyde], in Embryo, Mammalian, Hippocampus, Neurons, Cells, Cultured (PMID 31029719)
- KEAP1 protein affects the reaction [[U 40481 results in increased lipid catabolic process] which results in increased abundance of Malondialdehyde], in Embryo, Mammalian, Hippocampus, Neurons, Cells, Cultured (PMID 31029719)
- [Ketamine affects lipid catabolic process] which results in increased abundance of Malondialdehyde, in Hippocampus, Neurons, Cells, Cultured (PMID 33536391)
- Ketoconazole promotes the reaction [[Strychnine affects lipid catabolic process] which results in increased abundance of Malondialdehyde], in Cerebral Cortex (PMID 35358606)
- kolaviron inhibits the reaction [[Nanotubes, Carbon analog affects lipid catabolic process] which results in increased abundance of Malondialdehyde], in Liver (PMID 32856799)
- kolaviron inhibits the reaction [[Nanotubes, Carbon analog affects lipid catabolic process] which results in increased abundance of Malondialdehyde], in Kidney (PMID 32856799)
- [[lead acetate results in increased abundance of Lead] which affects lipid catabolic process] which results in increased abundance of Malondialdehyde, in Brain (PMID 35307918, 35398025)
- [[lead acetate results in increased abundance of Lead] which affects lipid catabolic process] which results in increased abundance of Malondialdehyde, in Serum (PMID 35752206)
- [lead acetate results in increased lipid catabolic process] which results in increased abundance of Malondialdehyde, in Kidney (PMID 30980911)
- [Letrozole affects lipid catabolic process] which results in increased abundance of Malondialdehyde, in Plasma (PMID 33359182)
- [Letrozole affects lipid catabolic process] which results in increased abundance of Malondialdehyde, in Ovary (PMID 33491863)
- linalool inhibits the reaction [[[Phosphates co-treated with Adenine] affects lipid catabolic process] which results in increased abundance of Malondialdehyde], in Aorta (PMID 30466616)
- Linoleic Acid inhibits the reaction [[amyloid beta-protein (1-42) affects lipid catabolic process] which results in increased abundance of Malondialdehyde], in Hippocampus (PMID 34111468)
- Liraglutide inhibits the reaction [[Methotrexate results in increased lipid catabolic process] which results in increased abundance of Malondialdehyde], in Liver (PMID 31362085)
- Lisinopril inhibits the reaction [[Sodium Fluoride affects lipid catabolic process] which results in increased abundance of Malondialdehyde], in Brain (PMID 31710167)
- Luteolin inhibits the reaction [[bisphenol A affects lipid catabolic process] which results in increased abundance of Malondialdehyde], in Kidney (PMID 31091348)
- Luteolin inhibits the reaction [[cobaltous chloride results in increased lipid catabolic process] which results in increased abundance of Malondialdehyde], in Brain (PMID 31362009)
